L-rhamnose metabolism in Formosa agariphila (strain DSM 15362 / KCTC 12365 / LMG 23005 / KMM 3901 / M-2Alg 35-1)

Class: Carbohydrate metabolism

Member: L-rhamnose mutarotase, gene rhaM, UniProt T2KM13, EC 5.1.3.32
  alpha-L-rhamnose = beta-L-rhamnose [RHEA:25584] PMID:31285597
  Location: Cytoplasm
  Evidence for the pathway: by similarity
